MNXR202751: reaction in the MetaNetX namespace

Reaction: N-(1-deoxy-beta-D-fructopyranos-1-yl)-L-glutamate + O2 = (2S)-2-[(E)-{[(2R,3S,4R,5R)-2,3,4,5-tetrahydroxyoxan-2-yl]methylidene}amino]pentanedioate + H(+) + H2O2
Mass and charge balanced.

The same reaction in each source database:
- Rhea 77835: N-(1-deoxy-beta-D-fructopyranos-1-yl)-L-glutamate + O2 = (2S)-2-[(E)-{[(2R,3S,4R,5R)-2,3,4,5-tetrahydroxyoxan-2-yl]methylidene}amino]pentanedioate + H2O2 + H(+)
